Organism: Escherichia coli K-12 MG1655
General function: transcription, DNA-templated
Specific function: May be an accessory regulatory protein within the cys regulon.

Gene Ontology
Function: DNA binding; positive regulation of sulfur utilization; sequence-specific DNA binding transcription factor activity; transcription, DNA-templated

Protein: HTH-type transcriptional regulator cbl (cbl, b1987, UniProt Q47083)